Curated chemical-gene interactions, Comparative Toxicogenomics Database
Organism: Homo sapiens

The compound results in decreased activity of protein:
- BACE1 (PMID 30500345)

Interactions in context:
- [the compound affects the cleavage of APP protein] which results in decreased secretion of APP protein modified form (PMID 30500345)
- the compound results in decreased expression of and affects the cleavage of APP protein (PMID 30500345)

Compound: Azure B (MeSH C025819)
